# Dachshund homolog 1 (gene DACH1, UniProt Q9QYB2, HMDBP14534); also called Dach1

Organism: Mus musculus
Specific function: Transcription factor that is involved in regulation of organogenesis. Seems to be a regulator of SIX1, SIX6 and probably SIX5. Corepression of precursor cell proliferation in myoblasts by SIX1 is switched to coactivation through recruitment of EYA3 to the SIX1-DACH1 complex. Transcriptional activation seems also to involve association of CREBBP. Seems to act as a corepressor of SIX6 in regulating proliferation by directly repressing cyclin-dependent kinase inhibitors, including the p27Kip1 promoter. Inhibits TGF-beta signaling through interaction with SMAD4 and NCOR1 (By similarity). Binds to chromatin DNA via its DACHbox-N domain.
Domains: Ski_Sno (PF02437)

## Associated metabolites
TGF-beta

## Gene Ontology
Biological process: negative regulation of cell migration; regulation of transcription, DNA-dependent; cell proliferation; negative regulation of transcription, DNA-dependent; negative regulation of transcription from RNA polymerase II promoter; negative regulation of fibroblast proliferation; respiratory gaseous exchange; regulation of transcription from RNA polymerase II promoter; negative regulation of cell proliferation involved in contact inhibition; negative regulation of transcription by competitive promoter binding; negative regulation of DNA biosynthetic process; development of primary female sexual characteristics; regulation of nuclear cell cycle DNA replication; suckling behavior
Cellular component: cytoplasm; nucleus; transcription factor complex
Molecular function: sequence-specific DNA binding transcription factor activity; RNA polymerase II core promoter proximal region sequence-specific DNA binding; DNA-binding transcription factor activity, RNA polymerase II-specific; DNA-binding transcription repressor activity, RNA polymerase II-specific; RNA polymerase II transcription regulatory region sequence-specific DNA binding

## References
PMID 15489334, PMID 16141072, PMID 21183079, PMID 10502110, PMID 9915577, PMID 10502109, PMID 9651501, PMID 12215533, PMID 12130660, PMID 11543628